Organism: Mus musculus

Ligands in cell-cell communication lists:
- Cd40lg (CD40 ligand): listed by CellTalkDB; PMID 17332487
- Tnfsf9 (Tumor necrosis factor ligand superfamily member 9): listed by CellTalkDB; PMID 30524423

Receptor: Traf1
Protein name: TNF receptor-associated factor 1